Organism: Homo sapiens

Regulation collected from pathway and interaction resources:
1. FOXP3 (Forkhead box protein P3) regulates transcription of [this gene product] [HTRIdb; PMID 20554955]
2. Binding partners, no direction known: AGR3 [HuRI, IntAct; PMID 25416956, 32296183]; ERLIN2 [HINT, IntAct; PMID 19240031, 22119785, 33961781, 30021884]; SEC22A [HuRI, IntAct; PMID 25416956, 32296183]

Intercellular roles and location: intracellular, transmembrane

Target: ERLIN1
Identifier: O75477
Protein name: Erlin-1